CPNE3: innate immunity interactions
Curated in InnateDB. Organism: Homo sapiens.

- CPNE3 interacts with ELAVL1 (physical association; CPNE3 rna). anti bait coimmunoprecipitation, epithelial cell, cervical cell line, PMID 19322201